Alkaloid biosynthesis in Penicillium fellutanum (part 1 of 2)

Class: Alkaloid biosynthesis

Member: Prenyltransferase phqA, gene phqA, UniProt L0E4G3, EC 2.5.1.-
  Function: Prenyltransferase; part of the gene cluster that mediates the biosynthesis of paraherquamide, a fungal indole alkaloid that belongs to a family of natural products containing a characteristic bicyclo[2.2.2]diazaoctane core (PubMed:23213353). The first steps in the biosynthesis of paraherquamide is the production of the beta-methyl-proline precursor from L-isoleucine (Probable). They require oxidation of a terminally hydroxylated L-isoleucine to the corresponding aldehyde by enzymes which have still to be identified (Probable). Spontaneous cyclization and dehydration would yield the 4-methyl pyrolline-5-carboxylic acid, which is then reduced by the pyrroline-5-carboxylate reductase phqD leading to the beta-methyl-proline precursor (Probable). The next step of paraherquamide biosynthesis involves coupling of beta-methyl-proline and L-tryptophan by the bimodular NRPS phqB, to produce a monooxopiperazine intermediate (Probable). The reductase (R) domain of phqB utilizes NADPH for hydride transfer to reduce the thioester bond of the T domain-tethered linear dipeptide to a hemithioaminal intermediate, which spontaneously cleaves the C-S bond to release the aldehyde product (PubMed:31548667). This compound undergoes spontaneous cyclization and dehydration to give a dienamine which is reverse prenylated at C-2 by the reverse prenyltransferase phqJ (Probable). The other prenyltransferase present in the cluster, phqI may be a redundant gene in the pathway (Probable). During biosynthetic assembly, the key step to produce the polycyclic core is catalyzed by the bifunctional reductase and intramolecular [4+2] Diels-Alderase, phqE, resulting in formation of the [2.2.2] diazaoctane intermediate preparaherquamide (PubMed:31548667). Following formation of preparaherquamide, an indole 2,3-epoxidation-initiated pinacol-like rearrangement is catalyzed by the phqK FAD-dependent monooxygenase (Probable). The prenyltransferase phqA, the cytochrome P450 monooxygenase phqL, and the FAD-linked oxidoreductase phqH (or the cytochrome P450 monooxygenase phqM), are proposed to be involved in the formation of the pyran ring (Probable). The FAD-dependent monooxygenase phqK is likely responsible for generation of the spiro-oxindole, and the N-methylation is likely mediated by the phqN methyltransferase leading to the isolable natural product paraherquamide F (Probable). However, the order of these biosynthetic steps has still to be determined (Probable). In late-stage paraherquamide biosynthesis, the third P450 monooxygenase, phqO, is probably responsible for the C-14 hydroxylation, transforming paraherquamide F to paraherquamide G, and paraherquamide E to the final product paraherquamide A (Probable). The expansion from the 6-membered ring pyran (in paraherquamides F and G) to the 7-membered dioxepin ring (in paraherquamides A and E) represents a poorly understood but intriguing process that probably involves the 2-oxoglutarate-dependent dioxygenase phqC (Probable). Finally, the remaining members of the paraherquamide cluster, including phqI as well as phqM (or phqH), do not have a clearly prescribed role and appear to be redundant (Probable).
  Evidence for the pathway: curator inference (PMID:23213353)
Member: Nonribisomal peptide synthetase phqB, gene phqB, UniProt L0E2U2, EC 1.-.-.-, 6.3.1.-
  Function: Nonribisomal peptide synthetase; part of the gene cluster that mediates the biosynthesis of paraherquamide, a fungal indole alkaloid that belongs to a family of natural products containing a characteristic bicyclo[2.2.2]diazaoctane core (PubMed:23213353). The first steps in the biosynthesis of paraherquamide is the production of the beta-methyl-proline precursor from L-isoleucine (Probable). They require oxidation of a terminally hydroxylated L-isoleucine to the corresponding aldehyde by enzymes which have still to be identified (Probable). Spontaneous cyclization and dehydration would yield the 4-methyl pyrolline-5-carboxylic acid, which is then reduced by the pyrroline-5-carboxylate reductase phqD leading to the beta-methyl-proline precursor (Probable). The next step of paraherquamide biosynthesis involves coupling of beta-methyl-proline and L-tryptophan by the bimodular NRPS phqB, to produce a monooxopiperazine intermediate (Probable). The reductase (R) domain of phqB utilizes NADPH for hydride transfer to reduce the thioester bond of the T domain-tethered linear dipeptide to a hemithioaminal intermediate, which spontaneously cleaves the C-S bond to release the aldehyde product (PubMed:31548667). This compound undergoes spontaneous cyclization and dehydration to give a dienamine which is reverse prenylated at C-2 by the reverse prenyltransferase phqJ (Probable). The other prenyltransferase present in the cluster, phqI may be a redundant gene in the pathway (Probable). During biosynthetic assembly, the key step to produce the polycyclic core is catalyzed by the bifunctional reductase and intramolecular [4+2] Diels-Alderase, phqE, resulting in formation of the [2.2.2] diazaoctane intermediate preparaherquamide (PubMed:31548667). Following formation of preparaherquamide, an indole 2,3-epoxidation-initiated pinacol-like rearrangement is catalyzed by the phqK FAD-dependent monooxygenase (Probable). The prenyltransferase phqA, the cytochrome P450 monooxygenase phqL, and the FAD-linked oxidoreductase phqH (or the cytochrome P450 monooxygenase phqM), are proposed to be involved in the formation of the pyran ring (Probable). The FAD-dependent monooxygenase phqK is likely responsible for generation of the spiro-oxindole, and the N-methylation is likely mediated by the phqN methyltransferase leading to the isolable natural product paraherquamide F (Probable). However, the order of these biosynthetic steps has still to be determined (Probable). In late-stage paraherquamide biosynthesis, the third P450 monooxygenase, phqO, is probably responsible for the C-14 hydroxylation, transforming paraherquamide F to paraherquamide G, and paraherquamide E to the final product paraherquamide A (Probable). The expansion from the 6-membered ring pyran (in paraherquamides F and G) to the 7-membered dioxepin ring (in paraherquamides A and E) represents a poorly understood but intriguing process that probably involves the 2-oxoglutarate-dependent dioxygenase phqC (Probable). Finally, the remaining members of the paraherquamide cluster, including phqI as well as phqM (or phqH), do not have a clearly prescribed role and appear to be redundant (Probable).
  Evidence for the pathway: experimental (PMID:31548667)
Member: 2-oxoglutarate-dependent dioxygenase phqC, gene phqC, UniProt L0E2Q1, EC 1.14.11.-
  Cofactors: Fe(2+)
  Function: 2-oxoglutarate-dependent dioxygenase; part of the gene cluster that mediates the biosynthesis of paraherquamide, a fungal indole alkaloid that belongs to a family of natural products containing a characteristic bicyclo[2.2.2]diazaoctane core (PubMed:23213353). The first steps in the biosynthesis of paraherquamide is the production of the beta-methyl-proline precursor from L-isoleucine (Probable). They require oxidation of a terminally hydroxylated L-isoleucine to the corresponding aldehyde by enzymes which have still to be identified (Probable). Spontaneous cyclization and dehydration would yield the 4-methyl pyrolline-5-carboxylic acid, which is then reduced by the pyrroline-5-carboxylate reductase phqD leading to the beta-methyl-proline precursor (Probable). The next step of paraherquamide biosynthesis involves coupling of beta-methyl-proline and L-tryptophan by the bimodular NRPS phqB, to produce a monooxopiperazine intermediate (Probable). The reductase (R) domain of phqB utilizes NADPH for hydride transfer to reduce the thioester bond of the T domain-tethered linear dipeptide to a hemithioaminal intermediate, which spontaneously cleaves the C-S bond to release the aldehyde product (PubMed:31548667). This compound undergoes spontaneous cyclization and dehydration to give a dienamine which is reverse prenylated at C-2 by the reverse prenyltransferase phqJ (Probable). The other prenyltransferase present in the cluster, phqI may be a redundant gene in the pathway (Probable). During biosynthetic assembly, the key step to produce the polycyclic core is catalyzed by the bifunctional reductase and intramolecular [4+2] Diels-Alderase, phqE, resulting in formation of the [2.2.2] diazaoctane intermediate preparaherquamide (PubMed:31548667). Following formation of preparaherquamide, an indole 2,3-epoxidation-initiated pinacol-like rearrangement is catalyzed by the phqK FAD-dependent monooxygenase (Probable). The prenyltransferase phqA, the cytochrome P450 monooxygenase phqL, and the FAD-linked oxidoreductase phqH (or the cytochrome P450 monooxygenase phqM), are proposed to be involved in the formation of the pyran ring (Probable). The FAD-dependent monooxygenase phqK is likely responsible for generation of the spiro-oxindole, and the N-methylation is likely mediated by the phqN methyltransferase leading to the isolable natural product paraherquamide F (Probable). However, the order of these biosynthetic steps has still to be determined (Probable). In late-stage paraherquamide biosynthesis, the third P450 monooxygenase, phqO, is probably responsible for the C-14 hydroxylation, transforming paraherquamide F to paraherquamide G, and paraherquamide E to the final product paraherquamide A (Probable). The expansion from the 6-membered ring pyran (in paraherquamides F and G) to the 7-membered dioxepin ring (in paraherquamides A and E) represents a poorly understood but intriguing process that probably involves the 2-oxoglutarate-dependent dioxygenase phqC (Probable). Finally, the remaining members of the paraherquamide cluster, including phqI as well as phqM (or phqH), do not have a clearly prescribed role and appear to be redundant (Probable).
  Evidence for the pathway: curator inference (PMID:23213353)
Member: Pyrroline-5-carboxylate reductase, gene phqD, UniProt L0E163, EC 1.5.1.2
  L-proline + NADP(+) = (S)-1-pyrroline-5-carboxylate + NADPH + 2 H(+) [RHEA:14109] PMID:23213353
  L-proline + NAD(+) = (S)-1-pyrroline-5-carboxylate + NADH + 2 H(+) [RHEA:14105] PMID:23213353
  Location: Membrane; Multi-pass membrane protein
  Evidence for the pathway: curator inference (PMID:23213353)
Member: Short-chain dehydrogenase/reductase phqE, gene phqE, UniProt L0E2Z4, EC 1.1.-.-
  Cofactors: NADP(+)
  Location: Membrane; Single-pass membrane protein
  Function: Short-chain dehydrogenase/reductase; part of the gene cluster that mediates the biosynthesis of paraherquamide, a fungal indole alkaloid that belongs to a family of natural products containing a characteristic bicyclo[2.2.2]diazaoctane core (PubMed:23213353). The first steps in the biosynthesis of paraherquamide is the production of the beta-methyl-proline precursor from L-isoleucine (Probable). They require oxidation of a terminally hydroxylated L-isoleucine to the corresponding aldehyde by enzymes which have still to be identified (Probable). Spontaneous cyclization and dehydration would yield the 4-methyl pyrolline-5-carboxylic acid, which is then reduced by the pyrroline-5-carboxylate reductase phqD leading to the beta-methyl-proline precursor (Probable). The next step of paraherquamide biosynthesis involves coupling of beta-methyl-proline and L-tryptophan by the bimodular NRPS phqB, to produce a monooxopiperazine intermediate (Probable). The reductase (R) domain of phqB utilizes NADPH for hydride transfer to reduce the thioester bond of the T domain-tethered linear dipeptide to a hemithioaminal intermediate, which spontaneously cleaves the C-S bond to release the aldehyde product (PubMed:31548667). This compound undergoes spontaneous cyclization and dehydration to give a dienamine which is reverse prenylated at C-2 by the reverse prenyltransferase phqJ (Probable). The other prenyltransferase present in the cluster, phqI may be a redundant gene in the pathway (Probable). During biosynthetic assembly, the key step to produce the polycyclic core is catalyzed by the bifunctional reductase and intramolecular [4+2] Diels-Alderase, phqE, resulting in formation of the [2.2.2] diazaoctane intermediate preparaherquamide (PubMed:31548667). Following formation of preparaherquamide, an indole 2,3-epoxidation-initiated pinacol-like rearrangement is catalyzed by the phqK FAD-dependent monooxygenase (Probable). The prenyltransferase phqA, the cytochrome P450 monooxygenase phqL, and the FAD-linked oxidoreductase phqH (or the cytochrome P450 monooxygenase phqM), are proposed to be involved in the formation of the pyran ring (Probable). The FAD-dependent monooxygenase phqK is likely responsible for generation of the spiro-oxindole, and the N-methylation is likely mediated by the phqN methyltransferase leading to the isolable natural product paraherquamide F (Probable). However, the order of these biosynthetic steps has still to be determined (Probable). In late-stage paraherquamide biosynthesis, the third P450 monooxygenase, phqO, is probably responsible for the C-14 hydroxylation, transforming paraherquamide F to paraherquamide G, and paraherquamide E to the final product paraherquamide A (Probable). The expansion from the 6-membered ring pyran (in paraherquamides F and G) to the 7-membered dioxepin ring (in paraherquamides A and E) represents a poorly understood but intriguing process that probably involves the 2-oxoglutarate-dependent dioxygenase phqC (Probable). Finally, the remaining members of the paraherquamide cluster, including phqI as well as phqM (or phqH), do not have a clearly prescribed role and appear to be redundant (Probable).
  Evidence for the pathway: curator inference (PMID:23213353)
Member: NmrA-like family domain-containing oxidoreductase phqG, gene phqG, UniProt L0E2U6, EC 1.-.-.-
  Function: NmrA-like family domain-containing oxidoreductase; part of the gene cluster that mediates the biosynthesis of paraherquamide, a fungal indole alkaloid that belongs to a family of natural products containing a characteristic bicyclo[2.2.2]diazaoctane core (PubMed:23213353). The first steps in the biosynthesis of paraherquamide is the production of the beta-methyl-proline precursor from L-isoleucine (Probable). They require oxidation of a terminally hydroxylated L-isoleucine to the corresponding aldehyde by enzymes which have still to be identified (Probable). Spontaneous cyclization and dehydration would yield the 4-methyl pyrolline-5-carboxylic acid, which is then reduced by the pyrroline-5-carboxylate reductase phqD leading to the beta-methyl-proline precursor (Probable). The next step of paraherquamide biosynthesis involves coupling of beta-methyl-proline and L-tryptophan by the bimodular NRPS phqB, to produce a monooxopiperazine intermediate (Probable). The reductase (R) domain of phqB utilizes NADPH for hydride transfer to reduce the thioester bond of the T domain-tethered linear dipeptide to a hemithioaminal intermediate, which spontaneously cleaves the C-S bond to release the aldehyde product (PubMed:31548667). This compound undergoes spontaneous cyclization and dehydration to give a dienamine which is reverse prenylated at C-2 by the reverse prenyltransferase phqJ (Probable). The other prenyltransferase present in the cluster, phqI may be a redundant gene in the pathway (Probable). During biosynthetic assembly, the key step to produce the polycyclic core is catalyzed by the bifunctional reductase and intramolecular [4+2] Diels-Alderase, phqE, resulting in formation of the [2.2.2] diazaoctane intermediate preparaherquamide (PubMed:31548667). Following formation of preparaherquamide, an indole 2,3-epoxidation-initiated pinacol-like rearrangement is catalyzed by the phqK FAD-dependent monooxygenase (Probable). The prenyltransferase phqA, the cytochrome P450 monooxygenase phqL, and the FAD-linked oxidoreductase phqH (or the cytochrome P450 monooxygenase phqM), are proposed to be involved in the formation of the pyran ring (Probable). The FAD-dependent monooxygenase phqK is likely responsible for generation of the spiro-oxindole, and the N-methylation is likely mediated by the phqN methyltransferase leading to the isolable natural product paraherquamide F (Probable). However, the order of these biosynthetic steps has still to be determined (Probable). In late-stage paraherquamide biosynthesis, the third P450 monooxygenase, phqO, is probably responsible for the C-14 hydroxylation, transforming paraherquamide F to paraherquamide G, and paraherquamide E to the final product paraherquamide A (Probable). The expansion from the 6-membered ring pyran (in paraherquamides F and G) to the 7-membered dioxepin ring (in paraherquamides A and E) represents a poorly understood but intriguing process that probably involves the 2-oxoglutarate-dependent dioxygenase phqC (Probable). Finally, the remaining members of the paraherquamide cluster, including phqI as well as phqM (or phqH), do not have a clearly prescribed role and appear to be redundant (Probable).
  Evidence for the pathway: curator inference (PMID:23213353)
Member: FAD-linked oxidoreductase phqH, gene phqH, UniProt L0E2Q5, EC 1.-.-.-
  Cofactors: FAD
  Function: FAD-linked oxidoreductase; part of the gene cluster that mediates the biosynthesis of paraherquamide, a fungal indole alkaloid that belongs to a family of natural products containing a characteristic bicyclo[2.2.2]diazaoctane core (PubMed:23213353). The first steps in the biosynthesis of paraherquamide is the production of the beta-methyl-proline precursor from L-isoleucine (Probable). They require oxidation of a terminally hydroxylated L-isoleucine to the corresponding aldehyde by enzymes which have still to be identified (Probable). Spontaneous cyclization and dehydration would yield the 4-methyl pyrolline-5-carboxylic acid, which is then reduced by the pyrroline-5-carboxylate reductase phqD leading to the beta-methyl-proline precursor (Probable). The next step of paraherquamide biosynthesis involves coupling of beta-methyl-proline and L-tryptophan by the bimodular NRPS phqB, to produce a monooxopiperazine intermediate (Probable). The reductase (R) domain of phqB utilizes NADPH for hydride transfer to reduce the thioester bond of the T domain-tethered linear dipeptide to a hemithioaminal intermediate, which spontaneously cleaves the C-S bond to release the aldehyde product (PubMed:31548667). This compound undergoes spontaneous cyclization and dehydration to give a dienamine which is reverse prenylated at C-2 by the reverse prenyltransferase phqJ (Probable). The other prenyltransferase present in the cluster, phqI may be a redundant gene in the pathway (Probable). During biosynthetic assembly, the key step to produce the polycyclic core is catalyzed by the bifunctional reductase and intramolecular [4+2] Diels-Alderase, phqE, resulting in formation of the [2.2.2] diazaoctane intermediate preparaherquamide (PubMed:31548667). Following formation of preparaherquamide, an indole 2,3-epoxidation-initiated pinacol-like rearrangement is catalyzed by the phqK FAD-dependent monooxygenase (Probable). The prenyltransferase phqA, the cytochrome P450 monooxygenase phqL, and the FAD-linked oxidoreductase phqH (or the cytochrome P450 monooxygenase phqM), are proposed to be involved in the formation of the pyran ring (Probable). The FAD-dependent monooxygenase phqK is likely responsible for generation of the spiro-oxindole, and the N-methylation is likely mediated by the phqN methyltransferase leading to the isolable natural product paraherquamide F (Probable). However, the order of these biosynthetic steps has still to be determined (Probable). In late-stage paraherquamide biosynthesis, the third P450 monooxygenase, phqO, is probably responsible for the C-14 hydroxylation, transforming paraherquamide F to paraherquamide G, and paraherquamide E to the final product paraherquamide A (Probable). The expansion from the 6-membered ring pyran (in paraherquamides F and G) to the 7-membered dioxepin ring (in paraherquamides A and E) represents a poorly understood but intriguing process that probably involves the 2-oxoglutarate-dependent dioxygenase phqC (Probable). Finally, the remaining members of the paraherquamide cluster, including phqI as well as phqM (or phqH), do not have a clearly prescribed role and appear to be redundant (Probable).
  Evidence for the pathway: curator inference (PMID:23213353)
Member: Prenyltransferase phqI, gene phqI, UniProt L0E168, EC 2.5.1.-
  Function: Prenyltransferase; part of the gene cluster that mediates the biosynthesis of paraherquamide, a fungal indole alkaloid that belongs to a family of natural products containing a characteristic bicyclo[2.2.2]diazaoctane core (PubMed:23213353). The first steps in the biosynthesis of paraherquamide is the production of the beta-methyl-proline precursor from L-isoleucine (Probable). They require oxidation of a terminally hydroxylated L-isoleucine to the corresponding aldehyde by enzymes which have still to be identified (Probable). Spontaneous cyclization and dehydration would yield the 4-methyl pyrolline-5-carboxylic acid, which is then reduced by the pyrroline-5-carboxylate reductase phqD leading to the beta-methyl-proline precursor (Probable). The next step of paraherquamide biosynthesis involves coupling of beta-methyl-proline and L-tryptophan by the bimodular NRPS phqB, to produce a monooxopiperazine intermediate (Probable). The reductase (R) domain of phqB utilizes NADPH for hydride transfer to reduce the thioester bond of the T domain-tethered linear dipeptide to a hemithioaminal intermediate, which spontaneously cleaves the C-S bond to release the aldehyde product (PubMed:31548667). This compound undergoes spontaneous cyclization and dehydration to give a dienamine which is reverse prenylated at C-2 by the reverse prenyltransferase phqJ (Probable). The other prenyltransferase present in the cluster, phqI may be a redundant gene in the pathway (Probable). During biosynthetic assembly, the key step to produce the polycyclic core is catalyzed by the bifunctional reductase and intramolecular [4+2] Diels-Alderase, phqE, resulting in formation of the [2.2.2] diazaoctane intermediate preparaherquamide (PubMed:31548667). Following formation of preparaherquamide, an indole 2,3-epoxidation-initiated pinacol-like rearrangement is catalyzed by the phqK FAD-dependent monooxygenase (Probable). The prenyltransferase phqA, the cytochrome P450 monooxygenase phqL, and the FAD-linked oxidoreductase phqH (or the cytochrome P450 monooxygenase phqM), are proposed to be involved in the formation of the pyran ring (Probable). The FAD-dependent monooxygenase phqK is likely responsible for generation of the spiro-oxindole, and the N-methylation is likely mediated by the phqN methyltransferase leading to the isolable natural product paraherquamide F (Probable). However, the order of these biosynthetic steps has still to be determined (Probable). In late-stage paraherquamide biosynthesis, the third P450 monooxygenase, phqO, is probably responsible for the C-14 hydroxylation, transforming paraherquamide F to paraherquamide G, and paraherquamide E to the final product paraherquamide A (Probable). The expansion from the 6-membered ring pyran (in paraherquamides F and G) to the 7-membered dioxepin ring (in paraherquamides A and E) represents a poorly understood but intriguing process that probably involves the 2-oxoglutarate-dependent dioxygenase phqC (Probable). Finally, the remaining members of the paraherquamide cluster, including phqI as well as phqM (or phqH), do not have a clearly prescribed role and appear to be redundant (Probable).
  Evidence for the pathway: curator inference (PMID:23213353)
